Ras-like protein family member 11A
KEGG ortholog K07852
Symbol: RASL11A

[Functional classification]
- KEGG Orthology (KO) > Brite Hierarchies > Protein families: signaling and cellular processes > GTP-binding proteins
- GTP-binding proteins > Small (monomeric) G-proteins > Ras Family > Others

[Genes in model organisms]
- Homo sapiens (human): RASL11A
- Mus musculus (house mouse): Rasl11a
- Drosophila melanogaster (fruit fly): CG8519
- Rattus norvegicus (rat): Rasl11a
- Danio rerio (zebrafish): rasl11a

[References]
- Pistoni M et al. Chromatin association and regulation of rDNA transcription by the Ras-family protein RasL11a. EMBO J 29:1215-24 (2010) doi:10.1038/emboj.2010.16
